EC 2.1.1.14: 5-methyltetrahydropteroyltriglutamate--homocysteine S-methyltransferase

Reaction catalysed:
- 5-methyltetrahydropteroyltri-L-glutamate + L-homocysteine = tetrahydropteroyltri-L-glutamate + L-methionine
Other names: cobalamin-independent methionine synthase; homocysteine methylase; methionine synthase (cobalamin-independent); methyltetrahydropteroylpolyglutamate:homocysteine methyltransferase; tetrahydropteroylglutamate-homocysteine transmethylase
Comments:
- Requires phosphate.
- The enzyme from Escherichia coli also requires a reducing system.
- Unlike EC 2.1.1.13 this enzyme does not contain cobalamin.
Class: Transferases (EC 2.-.-.-) > Transferring one-carbon groups (EC 2.1.-.-) > Methyltransferases (EC 2.1.1.-)
Rhea reactions: 5-methyltetrahydropteroyltri-L-glutamate + L-homocysteine = tetrahydropteroyltri-L-glutamate + L-methionine (RHEA:21196); L-selenohomocysteine + 5-methyltetrahydropteroyltri-L-glutamate = tetrahydropteroyltri-L-glutamate + L-selenomethionine (RHEA:45016)
Cofactors recorded on its proteins: Zn(2+) (277)
Pathways recorded on its proteins:
- Amino-acid biosynthesis; L-methionine biosynthesis via de novo pathway; L-methionine from L-homocysteine (MetE route) (277)

Swiss-Prot proteins (277 in 274 organisms):
- Acidiphilium cryptum (strain JF-5): metE (A5G0M4)
- Acidithiobacillus ferrooxidans (strain ATCC 23270 / DSM 14882 / CIP 104768 / NCIMB 8455) (Ferrobacillus ferrooxidans (strain ATCC 23270)): metE (B7J432)
- Acidithiobacillus ferrooxidans (strain ATCC 53993 / BNL-5-31) (Leptospirillum ferrooxidans (ATCC 53993)): metE (B5ELU7)
- Actinobacillus pleuropneumoniae serotype 3 (strain JL03): metE (B0BQ96)
- Actinobacillus pleuropneumoniae serotype 5b (strain L20): metE (A3N1F9)
- Actinobacillus pleuropneumoniae serotype 7 (strain AP76): metE (B3GY43)
- Aeromonas salmonicida (strain A449): metE (A4SNB5)
- Alcanivorax borkumensis (strain ATCC 700651 / DSM 11573 / NCIMB 13689 / SK2): metE (Q0VR89)
- Aliivibrio fischeri (strain ATCC 700601 / ES114) (Vibrio fischeri): metE (Q5E430)
- Aliivibrio fischeri (strain MJ11) (Vibrio fischeri): metE (B5FFR4)
- Alkalilimnicola ehrlichii (strain ATCC BAA-1101 / DSM 17681 / MLHE-1): metE (Q0A6U0)
- Aquifex aeolicus (strain VF5): metE (O67606)
- Arabidopsis thaliana (Mouse-ear cress): MS1 (O50008), MS2 (Q9SRV5), MS3 (Q0WNZ5)
- Bacillus anthracis: metE (Q6KNA9)
- Bacillus anthracis (strain A0248): metE (C3P710)
- Bacillus anthracis (strain CDC 684 / NRRL 3495): metE (C3LI71)
- Bacillus cereus (strain 03BB102): metE (C1EQ20)
- Bacillus cereus (strain AH187): metE (B7HMX7)
- Bacillus cereus (strain AH820): metE (B7JKY0)
- Bacillus cereus (strain ATCC 10987 / NRS 248): metE (Q731W2)
- Bacillus cereus (strain ATCC 14579 / DSM 31 / CCUG 7414 / JCM 2152 / NBRC 15305 / NCIMB 9373 / NCTC 2599 / NRRL B-3711): metE (Q819H7)
- Bacillus cereus (strain B4264): metE (B7H8Z2)
- Bacillus cereus (strain G9842): metE (B7IVP2)
- Bacillus cereus (strain Q1): metE (B9IWL4)
- Bacillus cereus (strain ZK / E33L): metE (Q635S6)
- Bacillus cytotoxicus (strain DSM 22905 / CIP 110041 / 391-98 / NVH 391-98): metE (A7GS30)
- Bacillus licheniformis (strain ATCC 14580 / DSM 13 / JCM 2505 / CCUG 7422 / NBRC 12200 / NCIMB 9375 / NCTC 10341 / NRRL NRS-1264 / Gibson 46): metE (Q65KT8)
- Bacillus mycoides (strain KBAB4) (Bacillus weihenstephanensis): metE (A9VFA6)
- Bacillus pumilus (strain SAFR-032): metE (A8FCD2)
- Bacillus subtilis (strain 168): metE (P80877)
- Bacillus thuringiensis (strain Al Hakam): metE (A0RI12)
- Bacillus thuringiensis subsp. konkukian (strain 97-27): metE (Q6HEG3)
- Bacillus velezensis (strain DSM 23117 / BGSC 10A6 / LMG 26770 / FZB42) (Bacillus amyloliquefaciens subsp. plantarum): metE (A7Z3U1)
- Baumannia cicadellinicola subsp. Homalodisca coagulata: metE (Q1LU68)
- Bifidobacterium adolescentis (strain ATCC 15703 / DSM 20083 / NCTC 11814 / E194a): metE (A1A1F4)
- Bifidobacterium animalis subsp. lactis (strain AD011): metE (B8DUK6)
- Bifidobacterium longum (strain DJO10A): metE (B3DS65)
- Bifidobacterium longum (strain NCC 2705): metE (Q8G651)
- Bifidobacterium longum subsp. infantis (strain ATCC 15697 / DSM 20088 / JCM 1222 / NCTC 11817 / S12): metE (B7GRV8)
- Blochmanniella floridana: metE (Q7VRI8)
- Blochmanniella pennsylvanica (strain BPEN): metE (Q491V4)
- Bordetella avium (strain 197N): metE (Q2KYF3)
- Bordetella bronchiseptica (strain ATCC BAA-588 / NCTC 13252 / RB50) (Alcaligenes bronchisepticus): metE (Q7WKM7)
- Bordetella parapertussis (strain 12822 / ATCC BAA-587 / NCTC 13253): metE (Q7W791)
- Bordetella pertussis (strain Tohama I / ATCC BAA-589 / NCTC 13251): metE (Q7VVU3)
- Bordetella petrii (strain ATCC BAA-461 / DSM 12804 / CCUG 43448 / CIP 107267 / Se-1111R): metE (A9IKD8)
- Bradyrhizobium diazoefficiens (strain JCM 10833 / BCRC 13528 / IAM 13628 / NBRC 14792 / USDA 110): metE (Q9AMV8)
- Buchnera aphidicola subsp. Acyrthosiphon pisum (strain APS) (Acyrthosiphon pisum symbiotic bacterium): metE (P57142)
- Buchnera aphidicola subsp. Baizongia pistaciae (strain Bp): metE (Q89B24)
- Buchnera aphidicola subsp. Cinara cedri (strain Cc): metE (Q058E7)
- Buchnera aphidicola subsp. Schizaphis graminum (strain Sg): metE (Q8KA71)
- Burkholderia ambifaria (strain ATCC BAA-244 / DSM 16087 / CCUG 44356 / LMG 19182 / AMMD) (Burkholderia cepacia (strain AMMD)): metE (Q0B6M7)
- Burkholderia ambifaria (strain MC40-6): metE (B1Z0R8)
- Burkholderia cenocepacia (strain ATCC BAA-245 / DSM 16553 / LMG 16656 / NCTC 13227 / J2315 / CF5610) (Burkholderia cepacia (strain J2315)): metE (B4EJ37)
- Burkholderia cenocepacia (strain HI2424): metE (A0B2Z3)
- Burkholderia lata (strain ATCC 17760 / DSM 23089 / LMG 22485 / NCIMB 9086 / R18194 / 383): metE (Q39AN3)
- Burkholderia mallei (strain ATCC 23344): metE (Q62LZ2)
- Burkholderia mallei (strain NCTC 10229): metE (A2S4V8)
- Burkholderia mallei (strain NCTC 10247): metE (A3MHJ9)
- Burkholderia mallei (strain SAVP1): metE (A1V6R3)
- Burkholderia orbicola (strain AU 1054): metE (Q1BQX8)
- Burkholderia orbicola (strain MC0-3): metE (B1K5S8)
- Burkholderia pseudomallei (strain 1106a): metE (A3NY08)
- Burkholderia pseudomallei (strain 1710b): metE (Q3JPU6)
- Burkholderia pseudomallei (strain 668): metE (A3NC70)
- Burkholderia pseudomallei (strain K96243): metE (Q63RX6)
- Burkholderia thailandensis (strain ATCC 700388 / DSM 13276 / CCUG 48851 / CIP 106301 / E264): metE (Q2SY55)
- Burkholderia vietnamiensis (strain G4 / LMG 22486) (Burkholderia cepacia (strain R1808)): metE (A4JJS1)
- Campylobacter jejuni (strain RM1221): metE (Q5HTR3)
- Campylobacter jejuni subsp. doylei (strain ATCC BAA-1458 / RM4099 / 269.97): metE (A7H2H6)
- Campylobacter jejuni subsp. jejuni serotype O:2 (strain ATCC 700819 / NCTC 11168): metE (Q9PN94)
- Campylobacter jejuni subsp. jejuni serotype O:23/36 (strain 81-176): metE (A1W0I5)
- Campylobacter jejuni subsp. jejuni serotype O:6 (strain 81116 / NCTC 11828): metE (A8FMQ7)
- Candida albicans (strain SC5314 / ATCC MYA-2876) (Yeast): MET6 (P82610)
- Catharanthus roseus (Madagascar periwinkle) (Vinca rosea): METE (Q42699)
- Caulobacter vibrioides (strain ATCC 19089 / CIP 103742 / CB 15) (Caulobacter crescentus): metE (Q9AAW1)
- Chelativorans sp. (strain BNC1): metE (Q11EU7)
- Chlamydomonas reinhardtii (Chlamydomonas smithii): Q39586
- Chromobacterium violaceum (strain ATCC 12472 / DSM 30191 / JCM 1249 / CCUG 213 / NBRC 12614 / NCIMB 9131 / NCTC 9757 / MK): metE (Q7NS23)
- Chromohalobacter israelensis (strain ATCC BAA-138 / DSM 3043 / CIP 106854 / NCIMB 13768 / 1H11) (Chromohalobacter salexigens): metE (Q1QZS5)
- Citrobacter koseri (strain ATCC BAA-895 / CDC 4225-83 / SGSC4696): metE (A8ACX7)
- Coleus scutellarioides (Coleus) (Plectranthus scutellarioides): MET (Q42662)
- Corynebacterium efficiens (strain DSM 44549 / YS-314 / AJ 12310 / JCM 11189 / NBRC 100395): metE (Q8FQB2)
- Corynebacterium glutamicum (strain ATCC 13032 / DSM 20300 / JCM 1318 / BCRC 11384 / CCUG 27702 / LMG 3730 / NBRC 12168 / NCIMB 10025 / NRRL B-2784 / 534): metE (Q8NRB3)
- Corynebacterium glutamicum (strain R): metE (A4QDA4)
- Coxiella burnetii (strain CbuG_Q212) (Coxiella burnetii (strain Q212)): metE (B6J3R8)
- Coxiella burnetii (strain CbuK_Q154) (Coxiella burnetii (strain Q154)): metE (B6J6H8)
- Coxiella burnetii (strain Dugway 5J108-111): metE (A9KDA0)
- Coxiella burnetii (strain RSA 331 / Henzerling II): metE (A9N9C7)
- Coxiella burnetii (strain RSA 493 / Nine Mile phase I): metE (Q83A62)
- Cronobacter sakazakii (strain ATCC BAA-894) (Enterobacter sakazakii): metE (A7MQM1)
- Cupriavidus necator (Alcaligenes eutrophus) (Ralstonia eutropha): metE (Q9F187)
- Cupriavidus necator (strain ATCC 17699 / DSM 428 / KCTC 22496 / NCIMB 10442 / H16 / Stanier 337) (Ralstonia eutropha): metE (Q0K0V6)
- Cytophaga hutchinsonii (strain ATCC 33406 / DSM 1761 / CIP 103989 / NBRC 15051 / NCIMB 9469 / D465): metE (Q11PV4)
- Desulforamulus reducens (strain ATCC BAA-1160 / DSM 100696 / MI-1) (Desulfotomaculum reducens): metE (A4J5C3)
- Dictyostelium discoideum (Social amoeba): metE (Q54X49)
- Ectopseudomonas mendocina (strain ymp) (Pseudomonas mendocina): metE (A4XSY1)
- Enterobacter sp. (strain 638): metE (A4WFZ2)
- Erwinia tasmaniensis (strain DSM 17950 / CFBP 7177 / CIP 109463 / NCPPB 4357 / Et1/99): metE (B2VI65)
- Escherichia coli (strain ATCC 8739 / DSM 1576 / NBRC 3972 / NCIMB 8545 / WDCM 00012 / Crooks): metE (B1IW76)
- Escherichia coli (strain K12 / DH10B): metE (B1XAJ3)
- Escherichia coli (strain K12): metE (P25665)
- Escherichia coli (strain SE11): metE (B6I4H1)
- Escherichia coli (strain SMS-3-5 / SECEC): metE (B1LM00)
- Escherichia coli (strain UTI89 / UPEC): metE (Q1R4A4)
- Escherichia coli O139:H28 (strain E24377A / ETEC): metE (A7ZU36)
- Escherichia coli O157:H7: metE (Q8X8L5)
- Escherichia coli O157:H7 (strain EC4115 / EHEC): metE (B5YY78)
- Escherichia coli O17:K52:H18 (strain UMN026 / ExPEC): metE (B7NFD2)
- Escherichia coli O1:K1 / APEC: metE (A1AHZ7)
- Escherichia coli O45:K1 (strain S88 / ExPEC): metE (B7MH94)
- Escherichia coli O6:H1 (strain CFT073 / ATCC 700928 / UPEC): metE (Q8FBM1)
- Escherichia coli O6:K15:H31 (strain 536 / UPEC): metE (Q0TAP6)
- Escherichia coli O7:K1 (strain IAI39 / ExPEC): metE (B7NV51)
- Escherichia coli O8 (strain IAI1): metE (B7M634)
- Escherichia coli O9:H4 (strain HS): metE (A8A6T6)
- Escherichia fergusonii (strain ATCC 35469 / DSM 13698 / CCUG 18766 / IAM 14443 / JCM 21226 / LMG 7866 / NBRC 102419 / NCTC 12128 / CDC 0568-73): metE (B7LU25)
- Flavobacterium johnsoniae (strain ATCC 17061 / DSM 2064 / JCM 8514 / BCRC 14874 / CCUG 350202 / NBRC 14942 / NCIMB 11054 / UW101) (Cytophaga johnsonae): metE (A5FJR8)
- Haemophilus influenzae (strain ATCC 51907 / DSM 11121 / KW20 / Rd): metE (P45331)
- Haemophilus influenzae (strain PittEE): metE (A5UBH4)
- Haemophilus influenzae (strain PittGG): metE (A5UFD9)
- Hahella chejuensis (strain KCTC 2396): metE (Q2SMS4)
- Halalkalibacterium halodurans (strain ATCC BAA-125 / DSM 18197 / FERM 7344 / JCM 9153 / C-125) (Bacillus halodurans): metE (Q9KFP1)
- Herpetosiphon aurantiacus (strain ATCC 23779 / DSM 785 / 114-95): metE (A9B0A2)
- Histophilus somni (strain 129Pt) (Haemophilus somnus): metE (Q0I3P2)
- Histophilus somni (strain 2336) (Haemophilus somnus): metE (B0UU16)
- Klebsiella pneumoniae subsp. pneumoniae (strain ATCC 700721 / MGH 78578): metE (A6TGK9)
- Klebsiella variicola (strain 342) (Klebsiella pneumoniae): metE (B5XYJ1)
- Lactiplantibacillus plantarum (strain ATCC BAA-793 / NCIMB 8826 / WCFS1) (Lactobacillus plantarum): metE (Q88X63)
- Lactococcus lactis subsp. cremoris (strain MG1363): metE (A2RKK4)
- Lactococcus lactis subsp. cremoris (strain SK11): metE (Q02YT3)
- Lactococcus lactis subsp. lactis (strain IL1403) (Streptococcus lactis): metE (Q9CG55)
- Listeria innocua serovar 6a (strain ATCC BAA-680 / CLIP 11262): metE (Q92AX9)
- Listeria monocytogenes serotype 4b (strain CLIP80459): metE (C1KVY0)
- Listeria monocytogenes serotype 4b (strain F2365): metE (Q71YY6)
- Listeria monocytogenes serovar 1/2a (strain ATCC BAA-679 / EGD-e): metE (Q8Y6K3)
- Listeria welshimeri serovar 6b (strain ATCC 35897 / DSM 20650 / CCUG 15529 / CIP 8149 / NCTC 11857 / SLCC 5334 / V8): metE (A0AJD5)
- Marinobacter nauticus (strain ATCC 700491 / DSM 11845 / VT8) (Marinobacter aquaeolei): metE (A1TYT7)
- Mesembryanthemum crystallinum (Common ice plant) (Cryophytum crystallinum): METE (P93263)
- Mesorhizobium japonicum (strain LMG 29417 / CECT 9101 / MAFF 303099) (Mesorhizobium loti (strain MAFF 303099)): metE (Q98A73)
- Methylococcus capsulatus (strain ATCC 33009 / NCIMB 11132 / Bath): metE (Q605M0)
- Mycobacterium avium (strain 104): metE (A0QC69)
- Mycobacterium bovis (strain ATCC BAA-935 / AF2122/97): metE (P65341)
- Mycobacterium bovis (strain BCG / Pasteur 1173P2): metE (A1KHS4)
- Mycobacterium leprae (strain TN): metE (O05564)
- Mycobacterium tuberculosis (strain ATCC 25177 / H37Ra): metE (A5U1I0)
- Mycobacterium tuberculosis (strain ATCC 25618 / H37Rv): metE (P9WK07)
- Mycobacterium tuberculosis (strain CDC 1551 / Oshkosh): metE (P9WK06)
- Mycolicibacterium paratuberculosis (strain ATCC BAA-968 / K-10) (Mycobacterium paratuberculosis): metE (Q73WJ9)
- Neisseria gonorrhoeae (strain ATCC 700825 / FA 1090): metE (Q5F863)
- Neisseria meningitidis serogroup A / serotype 4A (strain DSM 15465 / Z2491): metE (Q9JUT6)
- Neisseria meningitidis serogroup B (strain ATCC BAA-335 / MC58): metE (Q9JZQ2)
- Neisseria meningitidis serogroup C (strain 053442): metE (A9M4E3)
- Neisseria meningitidis serogroup C / serotype 2a (strain ATCC 700532 / DSM 15464 / FAM18): metE (A1KTL3)
- Nitratidesulfovibrio vulgaris (strain ATCC 29579 / DSM 644 / CCUG 34227 / NCIMB 8303 / VKM B-1760 / Hildenborough) (Desulfovibrio vulgaris): metE (Q725Q3)
- Nitratidesulfovibrio vulgaris (strain DSM 19637 / Miyazaki F) (Desulfovibrio vulgaris): metE (B8DMM2)
- Nitrobacter winogradskyi (strain ATCC 25391 / DSM 10237 / CIP 104748 / NCIMB 11846 / Nb-255): metE (Q3SNK1)
- Nitrosococcus oceani (strain ATCC 19707 / BCRC 17464 / JCM 30415 / NCIMB 11848 / C-107): metE (Q3JAD5)
- Nitrosomonas europaea (strain ATCC 19718 / CIP 103999 / KCTC 2705 / NBRC 14298): metE (Q82UP6)
- Oryza sativa subsp. japonica (Rice): Os12g0623900 (Q2QLY5), Os12g0624000 (Q2QLY4)
- Paraburkholderia phymatum (strain DSM 17167 / CIP 108236 / LMG 21445 / STM815) (Burkholderia phymatum): metE (B2JNZ4)
- Paraburkholderia phytofirmans (strain DSM 17436 / LMG 22146 / PsJN) (Burkholderia phytofirmans): metE (B2TBS1)
- Paraburkholderia xenovorans (strain LB400): metE (Q13MI3)
- Parvibaculum lavamentivorans (strain DS-1 / DSM 13023 / NCIMB 13966): metE (A7HQP6)
- Pasteurella multocida (strain Pm70): metE (P57843)
- Pectobacterium atrosepticum (strain SCRI 1043 / ATCC BAA-672) (Erwinia carotovora subsp. atroseptica): metE (Q6DAS2)
- Photobacterium profundum (strain SS9): metE (Q6LSD6)
- Photorhabdus laumondii subsp. laumondii (strain DSM 15139 / CIP 105565 / TT01) (Photorhabdus luminescens subsp. laumondii): metE (Q7MZ74)
- Populus euphratica (Euphrates poplar): P84542
- Proteus mirabilis (strain HI4320): metE (B4EWC2)
- Pseudomonas aeruginosa (strain ATCC 15692 / DSM 22644 / CIP 104116 / JCM 14847 / LMG 12228 / 1C / PRS 101 / PAO1): metE (P57703)
- Pseudomonas aeruginosa (strain LESB58): metE (B7VAU6)
- Pseudomonas aeruginosa (strain UCBPP-PA14): metE (Q02L76)
- Pseudomonas entomophila (strain DSM 28517 / CCUG 61470 / CECT 7985 / L48): metE (Q1I4X3)
- Pseudomonas fluorescens (strain ATCC BAA-477 / NRRL B-23932 / Pf-5): metE (Q4KE22)
- Pseudomonas paraeruginosa (strain DSM 24068 / PA7) (Pseudomonas aeruginosa (strain PA7)): metE (A6V1K5)
- Pseudomonas putida (strain W619): metE (B1J2V4)
- Pseudomonas syringae pv. tomato (strain ATCC BAA-871 / DC3000): metE (Q87XJ9)
- Pseudotsuga menziesii (Douglas-fir) (Abies menziesii): P85918
- Psychromonas ingrahamii (strain DSM 17664 / CCUG 51855 / 37): metE (A1T007)
- Ralstonia nicotianae (strain ATCC BAA-1114 / GMI1000) (Ralstonia solanacearum): metE (Q8XS05)
- Ralstonia pickettii (strain 12J): metE (B2UJ81)
- Rhodococcus jostii (strain RHA1): metE (Q0S6X7)
- Rhodopseudomonas palustris (strain ATCC BAA-98 / CGA009): metE (Q6N765)
- Rhodopseudomonas palustris (strain TIE-1): metE (B3QGC4)
- Ruthia magnifica subsp. Calyptogena magnifica: metE (A1AXN4)
- Saccharomyces cerevisiae (strain ATCC 204508 / S288c) (Baker's yeast): MET6 (P05694)
- Saccharophagus degradans (strain 2-40 / ATCC 43961 / DSM 17024): metE (Q21N29)
- Salinibacter ruber (strain DSM 13855 / M31): metE (Q2S338)
- Salmonella agona (strain SL483): metE (B5EZU1)
- Salmonella arizonae (strain ATCC BAA-731 / CDC346-86 / RSK2980): metE (A9MIY8)
- Salmonella choleraesuis (strain SC-B67): metE (Q57HP2)
- Salmonella dublin (strain CT_02021853): metE (B5FNW1)
- Salmonella enteritidis PT4 (strain P125109): metE (B5QW68)
- Salmonella gallinarum (strain 287/91 / NCTC 13346): metE (B5RFN3)
- Salmonella heidelberg (strain SL476): metE (B4TBQ7)
- Salmonella newport (strain SL254): metE (B4SZ67)
- Salmonella paratyphi A (strain AKU_12601): metE (B5BIX4)
- Salmonella paratyphi A (strain ATCC 9150 / SARB42): metE (Q5PKP9)
- Salmonella paratyphi B (strain ATCC BAA-1250 / SPB7): metE (A9MY90)
- Salmonella schwarzengrund (strain CVM19633): metE (B4TNX3)
- Salmonella typhi: metE (Q8Z3B6)
- Salmonella typhimurium (strain LT2 / SGSC1412 / ATCC 700720): metE (Q9L6N1)
- Salsola kali (Prickly saltwort) (Kali turgidum): C1KEU0
- Schizosaccharomyces pombe (strain 972 / ATCC 24843) (Fission yeast): met26 (Q9UT19)
- Serratia proteamaculans (strain 568): metE (A8G8B2)
- Shewanella oneidensis (strain ATCC 700550 / JCM 31522 / CIP 106686 / LMG 19005 / NCIMB 14063 / MR-1): metE (Q8EIM0)
- Shigella boydii serotype 18 (strain CDC 3083-94 / BS512): metE (B2TVH5)
- Shigella boydii serotype 4 (strain Sb227): metE (Q31UF9)
- Shigella dysenteriae serotype 1 (strain Sd197): metE (Q32A07)
- Shigella flexneri: metE (Q83IW0)
- Shigella flexneri serotype 5b (strain 8401): metE (Q0SZ21)
- Shigella sonnei (strain Ss046): metE (Q3YVD7)
- Sodalis glossinidius (strain morsitans): metE (Q2NWV8)
- Staphylococcus aureus (strain COL): metE (Q5HIT8)
- Staphylococcus aureus (strain JH1): metE (A6TYK8)
- Staphylococcus aureus (strain JH9): metE (A5IPT7)
- Staphylococcus aureus (strain MRSA252): metE (Q6GJW2)
- Staphylococcus aureus (strain MSSA476): metE (Q6GCB6)
- Staphylococcus aureus (strain MW2): metE (Q8NY94)
- Staphylococcus aureus (strain Mu3 / ATCC 700698): metE (A7WY46)
- Staphylococcus aureus (strain Mu50 / ATCC 700699): metE (P65342)
- Staphylococcus aureus (strain N315): metE (P65343)
- Staphylococcus aureus (strain NCTC 8325 / PS 47): metE (Q2G122)
- Staphylococcus aureus (strain Newman): metE (A6QE38)
- Staphylococcus aureus (strain USA300 / TCH1516): metE (A8YZI1)
- Staphylococcus aureus (strain USA300): metE (Q2FJQ7)
- Staphylococcus aureus (strain bovine RF122 / ET3-1): metE (Q2YVH7)
- Staphylococcus epidermidis (strain ATCC 12228 / FDA PCI 1200): metE (Q8CMP5)
- Staphylococcus epidermidis (strain ATCC 35984 / DSM 28319 / BCRC 17069 / CCUG 31568 / BM 3577 / RP62A): metE (Q5HS05)
- Staphylococcus haemolyticus (strain JCSC1435): metE (Q4L330)
- Streptococcus agalactiae serotype III (strain NEM316): metE (P65344)
- Streptococcus agalactiae serotype Ia (strain ATCC 27591 / A909 / CDC SS700): metE (Q3JYS3)
- Streptococcus agalactiae serotype V (strain ATCC BAA-611 / 2603 V/R): metE (P65345)
- Streptococcus gordonii (strain Challis / ATCC 35105 / BCRC 15272 / CH1 / DL1 / V288): metE (A8AV19)
- Streptococcus mutans serotype c (strain ATCC 700610 / UA159): metE (Q8CWX6)
- Streptococcus pneumoniae (strain ATCC BAA-255 / R6): metE (Q8DQT2)
- Streptococcus pneumoniae (strain Hungary19A-6): metE (B1IAA7)
- Streptococcus pneumoniae serotype 19F (strain G54): metE (B5E298)
- Streptococcus pneumoniae serotype 2 (strain D39 / NCTC 7466): metE (Q04LT6)
- Streptococcus pneumoniae serotype 4 (strain ATCC BAA-334 / TIGR4): metE (Q97S31)
- Streptococcus sanguinis (strain SK36): metE (A3CL11)
- Streptococcus suis (strain 05ZYH33): metE (A4VXA1)
- Streptococcus thermophilus (strain ATCC BAA-491 / LMD-9): metE (Q03L46)
- Streptomyces avermitilis (strain ATCC 31267 / DSM 46492 / JCM 5070 / NBRC 14893 / NCIMB 12804 / NRRL 8165 / MA-4680): metE (Q82LG4)
- Streptomyces coelicolor (strain ATCC BAA-471 / A3(2) / M145): metE (Q93J59)
- Streptomyces griseus subsp. griseus (strain JCM 4626 / CBS 651.72 / NBRC 13350 / KCC S-0626 / ISP 5235): metE (B1VV57)
- Stutzerimonas stutzeri (strain A1501) (Pseudomonas stutzeri): metE (A4VNE5)
- Synechococcus sp. (strain JA-2-3B'a(2-13)) (Cyanobacteria bacterium Yellowstone B-Prime): metE (Q2JKE8)
- Syntrophotalea carbinolica (strain DSM 2380 / NBRC 103641 / GraBd1) (Pelobacter carbinolicus): metE (Q3A7E2)
- Thermodesulfovibrio yellowstonii (strain ATCC 51303 / DSM 11347 / YP87): metE (B5YJD3)
- Thermosynechococcus vestitus (strain NIES-2133 / IAM M-273 / BP-1): metE (Q8DJY0)
- Thermotoga maritima (strain ATCC 43589 / DSM 3109 / JCM 10099 / NBRC 100826 / MSB8): metE (Q9X112)
- Thermotoga petrophila (strain ATCC BAA-488 / DSM 13995 / JCM 10881 / RKU-1): metE (A5IMS4)
- Thermotoga sp. (strain RQ2): metE (B1LC63)
- Thiobacillus denitrificans (strain ATCC 25259 / T1): metE (Q3SGL1)
- Trichodesmium erythraeum (strain IMS101): metE (Q117R7)
- Vibrio campbellii (strain ATCC BAA-1116): metE (A7MRX1)
- Vibrio cholerae serotype O1 (strain ATCC 39315 / El Tor Inaba N16961): metE (Q9KRD8)
- Vibrio harveyi (Beneckea harveyi): metE (Q8KRG6)
- Vibrio parahaemolyticus serotype O3:K6 (strain RIMD 2210633): metE (Q87NA1)
- Vibrio vulnificus (strain CMCP6): metE (Q8CWK1)
- Vibrio vulnificus (strain YJ016): metE (Q7MJM6)
- Xylella fastidiosa (strain 9a5c): metE (Q9PB72)
- Xylella fastidiosa (strain M12): metE (B0U3F5)
- Xylella fastidiosa (strain M23): metE (B2I621)
- Xylella fastidiosa (strain Temecula1 / ATCC 700964): metE (Q87BY8)
- Yersinia enterocolitica serotype O:8 / biotype 1B (strain NCTC 13174 / 8081): metE (A1JIE5)
- Yersinia pestis: metE (Q8ZAL3)
- Yersinia pestis (strain Pestoides F): metE (A4TR46)
- Yersinia pestis bv. Antiqua (strain Antiqua): metE (Q1CBG7)
- Yersinia pestis bv. Antiqua (strain Nepal516): metE (Q1CNC1)
- Yersinia pseudotuberculosis serotype I (strain IP32953): metE (Q66FT7)
- Yersinia pseudotuberculosis serotype O:1b (strain IP 31758): metE (A7FDD3)
